Organism: Homo sapiens
Source: PhosphoSitePlus regulatory sites

Modified sites with a known effect (1):
- S14 phosphorylation: VEFQRAQsLLSTDRE | domain RPN6_N | function: activity, induced; enzymatic activity, induced | note: Increases proteosome activity | PMID 26669444; 30782827

Protein: PSMD11 (proteasome 26S subunit, non-ATPase 11)
Protein type: Protease; Proteasome complex
UniProt: O00231
